Relations of Homo sapiens nicotinamide in HumanCyc, through Pathway Commons
These relations were computed from reaction records, so a cited paper may support only one of the underlying steps.

nicotinamide is produced from NAD(1-) [PMID 8382685, 8394137, 8527488, 10331643, 11866528, 16690024 and 2 more]; NADP(3-) [PMID 8382685, 8394137]; nicotinate; water [PMID 8382685, 8394137, 8527488, 10331643, 11866528, 16690024 and 2 more].
nicotinamide is used to produce 1-methylnicotinamide [PMID 1711890, 8182091, 8575745, 17641676, 24717514]; S-adenosyl-L-homocysteine zwitterion [PMID 8182091, 8575745, 17641676, 24717514].
nicotinamide reacts with S-adenosyl-L-methionine zwitterion [PMID 8182091, 8575745, 17641676, 24717514].